Pathway: tetrahydrofolate interconversion
Organism: Brucella anthropi (strain ATCC 49188 / DSM 6882 / CCUG 24695 / JCM 21032 / LMG 3331 / NBRC 15819 / NCTC 12168 / Alc 37) (Ochrobactrum anthropi)

Class: One-carbon metabolism

Member: Bifunctional protein FolD, gene folD (Oant_3959), UniProt A6X610, EC 1.5.1.5, 3.5.4.9
  (6R)-5,10-methylene-5,6,7,8-tetrahydrofolate + NADP(+) = (6R)-5,10-methenyltetrahydrofolate + NADPH [RHEA:22812]
  (6R)-5,10-methenyltetrahydrofolate + H2O = (6R)-10-formyltetrahydrofolate + H(+) [RHEA:23700]
  Evidence for the pathway: by sequence model
Member: Serine hydroxymethyltransferase, gene glyA (Oant_2530), UniProt A6X1Y9, EC 2.1.2.1
  (6R)-5,10-methylene-5,6,7,8-tetrahydrofolate + glycine + H2O = (6S)-5,6,7,8-tetrahydrofolate + L-serine [RHEA:15481]
  Cofactors: pyridoxal 5'-phosphate
  Location: Cytoplasm
  Evidence for the pathway: by sequence model
